hla recognition kir
Organism: Homo sapiens
Source: ICELLNET, functional category of intercellular communication
Parent category: ligand

Members (5):
1. HLA-A, HLA-B, HLA-C, HLA-F, TAFA2